Reaction: Pail345p hs 18 2 18 2 (MNXM147556) + ADP (MNXM40333) = Pail45p hs 18 2 18 2 (MNXM147565) + ATP (MNXM3)
Not balanced or not checked.
Compounds:
- Pail345p hs 18 2 18 2 (MNXM147556; biggM:pail345p_hs_18_2_18_2)
- ADP (MNXM40333; chebi:456216), C10H12N5O10P2, charge -3, SMILES NC1=NC=NC2=C1N=CN2[C@@H]1O[C@H](COP(=O)([O-])OP(=O)([O-])[O-])[C@@H](O)[C@H]1O
- Pail45p hs 18 2 18 2 (MNXM147565; biggM:pail45p_hs_18_2_18_2)
- ATP (MNXM3; chebi:30616), C10H12N5O13P3, charge -4, SMILES NC1=NC=NC2=C1N=CN2[C@@H]1O[C@H](COP(=O)([O-])OP(=O)([O-])OP(=O)([O-])[O-])[C@@H](O)[C@H]1O

The same reaction in each source database:
- BiGG: ADP C10H12N5O10P2 + H+ + Pail345p hs 18 2 18 2[c] = ATP C10H12N5O13P3 + Pail45p hs 18 2 18 2[c]

Names: PI4P5K 18 2 18 2

Source identifiers: BiGG PI4P5K_18_2_18_2
MetaNetX MNXR102785
